An enzyme class
Reactions measured:
- 5,10-Methylenetetrahydrofolate + dUMP + FADH2 <-> dTMP + FAD + 5,6,7,8-Tetrahydrofolate
- H+ + NADPH + 5,10-Methylenetetrahydrofolate + dUMP <-> dTMP + NADP+ + 5,6,7,8-Tetrahydrofolate

EC 2.1.1.148, thymidylate synthase (FAD) (SABIO-RK enzyme)
Other names: 5,10-methylenetetrahydrofolate,FADH2:dUMP C-methyltransferase; Thy1; ThyX
Class: Transferases > Transferring one-carbon groups > Methyltransferases